Curated chemical-gene interactions, Comparative Toxicogenomics Database
Organism: Gallus gallus

The compound results in decreased expression of mRNA:
- TLR1, TLR2, TLR21, TLR2A, TLR3, TLR4, TLR5, TLR6, TLR7 (PMID 23405061)

The compound results in increased expression of mRNA:
- IL1B, IL6, NOS2, TLR1, TLR15, TLR21, TLR2A (PMID 23405061)

Interactions in context:
- 2-(4-morpholinyl)-8-phenyl-4H-1-benzopyran-4-one inhibits the reaction [the compound results in increased expression of TLR21 mRNA] (PMID 23405061)
- celastrol inhibits the reaction [the compound results in increased expression of TLR21 mRNA] (PMID 23405061)
- [the compound co-treated with 2-(2-amino-3-methoxyphenyl)-4H-1-benzopyran-4-one] results in increased expression of TLR21 mRNA (PMID 23405061)
- [the compound co-treated with pyrazolanthrone] results in increased expression of TLR21 mRNA (PMID 23405061)
- [the compound co-treated with U 0126] results in increased expression of TLR21 mRNA (PMID 23405061)
- N-(2-(4-bromocinnamylamino)ethyl)-5-isoquinolinesulfonamide inhibits the reaction [the compound results in increased expression of TLR21 mRNA] (PMID 23405061)
- Wortmannin inhibits the reaction [the compound results in increased expression of TLR21 mRNA] (PMID 23405061)

Compound: CPG-oligonucleotide (MeSH C408982)
